TSPAN6: innate immunity interactions
Curated in InnateDB. Organism: Homo sapiens.

- DDX58 interacts with TSPAN6 (physical association). affinity chromatography technology, PMID 22908223; anti tag coimmunoprecipitation, epithelial cell, embryonic kidney cell line, PMID 22908223
- IFIH1 interacts with TSPAN6 (physical association). affinity chromatography technology, PMID 22908223; anti tag coimmunoprecipitation, epithelial cell, embryonic kidney cell line, PMID 22908223
- MAVS interacts with TSPAN6 (physical association). affinity chromatography technology, PMID 22908223; anti tag coimmunoprecipitation, epithelial cell, embryonic kidney cell line, PMID 22908223
- TSPAN6 interacts with TMEM173 (physical association). affinity chromatography technology, PMID 22908223; anti tag coimmunoprecipitation, epithelial cell, embryonic kidney cell line, PMID 22908223